Multiple lesions in receptor tyrosine kinase pathway determine glioblastoma response to pan-ERBB inhibitor PF-00299804 and PI3K/mTOR dual inhibitor PF-05212384
Multiple lesions in receptor tyrosine kinase pathway determine glioblastoma response to pan-ERBB inhibitor PF-00299804 and PI3K/mTOR dual inhibitor PF-05212384. Yanni Zhu, et al. Cancer Biol Ther. 2014 Jun 1;15(6):815-822. PMC4049797, F4

Figure 4. A simplified model of dysregulated EGFR (RTKs)/PI3K/mTOR pathway in GBM and corresponding target therapies. (A) Multiple lesions cause constitutive activation of EGFR (RTKs)/PI3K/mTOR pathway. (B) Targeting different components in EGFR(RTKs)/PI3K/mTOR pathway based on patient tumor genetic profile.
